Reactions with no subsystem in Escherichia coli DH1
Subsystem of iECDH1ME8569_1439, a genome-scale metabolic model of Escherichia coli DH1. It holds 6 reactions and 13 genes.

reaction | equation | compartment | EC | gene rule | PMID
DsbC:glutathione thiotransferase | Protein disulfide isomerase II (oxidized) + 2 Reduced glutathione → Protein disulfide isomerase II (reduced) + Oxidized glutathione | periplasm | - | dsbC [ECDH1ME8569_2795] | -
DsbD reductase | Fused thiol:disulfide interchange protein (oxidized) + Reduced thioredoxin → Fused thiol:disulfide interchange protein (reduced) + Oxidized thioredoxin | cytosol | - | (dipZ [ECDH1ME8569_3994] and trxC [ECDH1ME8569_2509]) or (dipZ [ECDH1ME8569_3994] and trxA [ECDH1ME8569_3662]) | -
DsbG:glutathione thiotransferase | Periplasmic disulfide isomerase/thiol-disulphide oxidase (oxidized) + 2 Reduced glutathione → Periplasmic disulfide isomerase/thiol-disulphide oxidase (reduced) + Oxidized glutathione | periplasm | - | dsbG [ECDH1ME8569_0575] | -
Glutaredoxin reductase | Glutaredoxin (oxidized) + 2 Reduced glutathione → Glutaredoxin (reduced) + Oxidized glutathione | cytosol | 1.8.4.2 | grxB [ECDH1ME8569_0999] or grxC [ECDH1ME8569_3495] or grxD [ECDH1ME8569_1598] or grxA [ECDH1ME8569_0801] | -
Phosphonate hydrogenase (periplasm) | H2O + Phosphonate → Hydrogen + Phosphate | periplasm | - | phoA [ECDH1ME8569_0369] | -
Flavodoxin reductase (NADPH) | Flavodoxin (oxidized) - obsolete + H+ + NADPH → Flavodoxin (reduced) - obsolete + NADP+ | cytosol | 1.19.1.1 | (EcDH1_2953 and EcDH1_4061) or (EcDH1_0797 and EcDH1_4061) | -